Complex: ADORA1-TBXA2Ralpha complex
Species: Homo sapiens
Database: CORUM
Description: Both ADOR1 (adenosine A1 receptor) and TBXA2R (thromboxane A2 receptor alpha; TPalpha receptor), members of the G protein-coupled receptor family, act on astrocytes and renal mesangial cells. Coexpression of the receptors affected signal transduction including the accumulation of cyclic AMP and phosphorylation of extracellular signal-regulated kinase-1 and -2 was significantly increased by high and low concentrations of adenosine A1 receptor agonist and TPalpha agonists, respectively (PMID: 22200626). TBXA2R is alternatively spliced, the splice variant in this complex is variant alpha.
Functions: G protein-coupled adenosine receptor signaling pathway; G protein-coupled receptor signaling pathway; G protein-coupled purinergic nucleotide receptor signaling pathway; regulation of cAMP-mediated signaling; regulation of ERK1 and ERK2 cascade
Cell line: HEK293T cells
Purification: bioluminescence resonance energy transfer; coimmunoprecipitation
Reference: PMID 22200626

Subunits (2):
- ADORA1 (adenosine A1 receptor): Adenosine receptor A1
- TBXA2R (thromboxane A2 receptor): Thromboxane A2 receptor
